MNXR118075: oleate ethyl ester synthase

Reaction: ethanol + (9Z)-octadecenoate + H(+) = ethyl (9Z)-octadecenoate + H2O
Mass and charge balanced.
Compounds:
- ethanol (MNXM1108092; chebi:16236), C2H6O, charge 0, SMILES CCO
- (9Z)-octadecenoate (MNXM1364393; chebi:30823), C18H33O2, charge -1, SMILES CCCCCCCC/C=C\CCCCCCCC(=O)[O-]
- H(+) (MNXM1; mnx:PROTON), H, charge 1, SMILES [H+]
- ethyl (9Z)-octadecenoate (MNXM737747; chebi:84940), C20H38O2, charge 0, SMILES CCCCCCCC/C=C\CCCCCCCC(=O)OCC
- H2O (WATER; mnx:WATER), H2O, charge 0, SMILES [H]O[H]

The same reaction in each source database:
- MetaCyc RXN-13423: oleate + ethanol + H+ => ethyl oleate + H2O
- Rhea 50136: ethyl (9Z)-octadecenoate + H2O = ethanol + (9Z)-octadecenoate + H(+)
- ModelSEED rxn23664 (oleate ethyl ester synthase; RXN-13423.c): H+ + Ethanol + Oleate = H2O + Ethyl_oleate
